The apoptosis regulatory network under ER stress
BCL-2 family: integrating stress responses at the ER to control cell demise. Philippe Pihán, et al. Cell Death Differ. 2017 Sep;24(9):1478-1487. PMC5563989, F2

The apoptosis regulatory network under ER stress. Under acute or sustained ER stress, the UPR actively promotes apoptosis through the regulation of proapoptotic proteins of the BCL-2 family, increased proteotoxicity and ROS. IRE1α activation engages the degradation of several ER-localized RNAs through RIDD, having a dual role in apoptosis regulation. Degradation of several inhibitory miRNAs leads to the activation of caspase-2, which in turn cleaves and activates the BH3-only protein BID triggering the mitochondrial pathway of apoptosis. Conversely, degradation of the DR5 mRNA results in the inhibition of caspase-8, repressing cell death. JNK is also activated downstream of IRE1α, inducing cell death through BCL-2 phosphorylation and inhibition. Activation of PERK leads to the phosphorylation of eIF2α and global protein synthesis arrest. Under these conditions, ATF4 is selectively translated and, together with CHOP, transcriptionally activates several BH3-only proteins, engaging the mitochondria. Moreover, the ATF4/CHOP complex resumes protein synthesis through the upregulation of the GADD34 phosphatase and other genes, leading to ATP depletion, ROS and finally cell death. ATF4, activating transcription factor 4; DR5, death receptor 5; GADD34, growth arrest and DNA damage-inducible protein 34; JNK, c-Jun N-terminal kinase; RIDD, regulated IRE1-dependent decay

Automatic matches of the figure's words to Homo sapiens gene names (unchecked): BID, EIF2A, ATF4
